MIR208B: innate immunity interactions
Curated in InnateDB. Organism: Homo sapiens.

MIR208B interacts with IL28A (transcriptional regulation; MIR208B rna, IL28A dna). coimmunoprecipitation, hepatocyte, hepatoma cell line, PMID 24241692
MIR208B interacts with IL28B (transcriptional regulation; MIR208B rna, IL28B rna). coimmunoprecipitation, hepatocyte, hepatoma cell line, PMID 24241692